MNXR188047: carotenoid phi-ring synthase

Reaction: gamma-carotene (MNXM1048) + 2 Acceptor (MNXM8975) = 2 a reduced two electron carrier (MNXM36) + chlorobactene (MNXM7163)
Not balanced or not checked.
EC numbers: 1.3.99.39 (carotenoid phi-ring synthase)

The same reaction in each source database:
- MetaCyc RXN-19135: gamma-carotene + 2 an oxidized electron carrier => chlorobactene + 2 a reduced two electron carrier
- ModelSEED rxn48524: gamma-Carotene + 2 Acceptor = Chlorobactene + 2 Donor-H2
